Class: enzyme

Members:
- phosphoinositide-3-kinase regulatory subunit 4: PIK3R4 (phosphoinositide-3-kinase regulatory subunit 4)

Target family: VPS15 family